Proposed model of how the non-apoptotic function of caspases allows survival and proliferation of colonic epithelial cells in H2O2-associated colitis during oxidative stress
Non-apoptotic function of caspases in a cellular model of hydrogen peroxide-associated colitis. Angela Poehlmann, et al. J Cell Mol Med. 2013 Jul;17(7):901-913. PMC3822895, Fig. 7

Proposed model of how the non-apoptotic function of caspases allows survival and proliferation of colonic epithelial cells in H2O2-associated colitis during oxidative stress. (A) H2O2 leads to the induction of the receptor TRAIL-R1/DR4, which, in turn, activates the JNK pathway including p21WAF1, γ-H2AX and caspases. This results in S and G2/M cell cycle arrest. However, caspases are involved in ATM degradation, and this leads to γ-H2AX down-regulation. Caspase activity circumvents G1/S- and intra-S checkpoint control by override and progression of cells through the G1- and S-phase (survival). (B) Inhibition of caspase activity cause γ-H2AX up-regulation and accumulation of cells in G1, S, as well as in debris (apoptosis). (C) Inflammation-associated ROS cause activation of DNA-damage checkpoints. However, caspase activity causes reduced total γ-H2AX, which leads to undetected accumulation of DNA-damage and increased proliferation of altered HCEC.

Text mining of the figure suggests these Homo sapiens genes: CASP1, CASP2, CASP12, TNFRSF10A, CASP14, CASP7, CASP8, CASP9, CASP10, CASP5, CASP3, CASP6, CASP4
